MalR regulon
Stenotrophomonas maltophilia K279a, RegPrecise 3

Biological process: Maltodextrin utilization; Maltose utilization
Effector: Maltose
Regulator family: LacI
Regulator locus tag: Smlt1186
Regulog: MalR - Xanthomonadales
Regulator type: Transcription factor
Regulation mode: repressor
Size: 6 genes in 4 operons
Method: comparative genomics reconstruction; positions are relative to the first gene's start codon

Regulated operons:
- susB. Site: AGCTGCATACGTATTCATGG at -90 (score 5.9). Genes: susB (Smlt1176): Alpha-glucosidase (EC 3.2.1.20).
- malZ. Site: GCGTGAATACGTATGCAGGT at -91 (score 6.4). Genes: malZ (Smlt1174): Maltodextrin glucosidase (EC 3.2.1.20).
- omp(Mal). Site: CATTGAATACGTATGCAGGG at -12 (score 6.7). Genes: omp(Mal) (Smlt1175): Predicted maltose-specific outer membrane transporter, TonB-dependent.
- COG3408-malT-cgt. Site: CCATGAATACGTATGCAGCT at -101 (score 6.5). Genes: COG3408 (Smlt1177): Glycogen debranching enzyme; malT (Smlt1178): Predicted maltose transporter MalT; cgt (Smlt1179): Cyclomaltodextrin glucanotransferase EC=2.4.1.19.
